EC 3.4.22.24: cathepsin T

Reaction catalysed:
- Interconversion of the three forms of EC 2.6.1.5
Comments:
- Degrades azocasein and denatured hemoglobin; the only native protein on which it has been shown to act is EC 2.6.1.5.
Class: Hydrolases (EC 3.-.-.-) > Acting on peptide bonds (peptidases) (EC 3.4.-.-) > Cysteine endopeptidases (EC 3.4.22.-)
